Receptor: Orai2
Organism: Mus musculus
Protein name: Protein orai-2

Ligands in cell-cell communication lists:
1. Gdf9 (Growth/differentiation factor 9): listed by Baccin 2020, Cain 2020, LIANA mouse consensus, OmniPath ligrecextra, Skelly 2018; Cytokine; secreted ligand; curators' verdict: not expressed; PMID 16169070, 17145710